Ubiquitination of RagA/RRAGA by RNF152 inhibits the mTORC1 signaling (Human)
Organism: Homo sapiens
Type: Gene Ontology causal activity model
Gene products: RNF152, RRAGA

Activities in causal order:
1. ubiquitin protein ligase activity, enabled by RNF152 [PMID 25936802]
   input: RRAGA [PMID 25936802]
   occurs in: lysosomal membrane [PMID 25936802]
   part of: protein K63-linked ubiquitination (part of negative regulation of TORC1 signaling) [PMID 25936802]
   directly positively regulates (+) step 2 (GATOR1 complex GTPase activator activity) [PMID 25936802]
2. GTPase activator activity, enabled by GATOR1 complex [PMID 29590090]
   input: RRAGA [PMID 29590090]
   occurs in: lysosomal membrane [PMID 28199306]
   part of: negative regulation of TORC1 signaling (part of response to amino acid starvation) [PMID 29590090]
   directly negatively regulates (-) step 3 (RRAGA GTP binding) [PMID 29590090]
3. GTP binding, enabled by RRAGA [PMID 31601708, PMID 31601764]
   occurs in: lysosomal membrane [PMID 31601764]
   part of: positive regulation of TORC1 signaling (part of cellular response to nutrient levels) [PMID 31601708, PMID 31601764]
   directly positively regulates (+) step 4 (RRAGA protein-membrane adaptor activity) [PMID 31601708, PMID 31601764]
4. protein-membrane adaptor activity, enabled by RRAGA [PMID 31601708]
   input: TORC1 complex [PMID 31601708]
   occurs in: lysosomal membrane [PMID 31601708]
   part of: protein localization to lysosome (part of positive regulation of TORC1 signaling (part of cellular response to nutrient levels)) [PMID 31601708]